Organism: Clostridium bolteae ATCC BAA-613
Source: RegPrecise 3
Regulator type: RNA regulatory element
Size: 2 genes in 1 operons
Method: comparative genomics reconstruction; positions are relative to the first gene's start codon

Regulated operons:
Operon pheS-pheT
  Element: ATCAAAAGCGATGAA... at -276 (score 90.4)
  pheS (CLOBOL_02009): Phenylalanyl-tRNA synthetase alpha chain (EC 6.1.1.20)
  pheT (CLOBOL_02008): Phenylalanyl-tRNA synthetase beta chain (EC 6.1.1.20)

Regulon: T-box(Phe) regulon
Biological process: Amino acid metabolism
Effector: Phe-tRNA
Regulator family: RF00230
Regulog: T-box(Phe) - Clostridiaceae
